Increase, Adenomas/carcinomas (urothelial)
Key event 797, AOP-Wiki

Level of organisation: Tissue
Organ: urothelium
Component: object Adenoma (D000236), action increased
Component: object Carcinoma (D002277), action increased
Upstream events: Increase, Hyperplasia (urothelial)

Part of:
- Urinary bladder calculi leading to urothelial papillomas and carcinomas (in mouse and rat) (AOP 121, as adverse outcome)